Caption: (a) The mechanically interlocked structure of lasso peptide MccJ25 (L1) with highlighted stopper residues Phe-19 and Tyr-20 (cis/trans configuration of amide bonds is not taken into account). (b) Schematic representation of the synthesis protocol for MIPs made from engineered lasso peptides. After selective substitution of lasso peptide L1 by Cys residues, enzymatic cleavage of a Cys-decorated variant in its loop region yields [2]rotaxane intermediates which undergo dynamic self-assembly into topologically complex MIPs via disulfide bonding. The positioning of Cys residues controls the pathway selection and thus the product distribution in the resulting DCL. A desired MIP can be isolated from the DCL, is stable and can be subsequently modified and functionalized in aqueous solution.
Paper: Dynamic covalent self-assembly of mechanically interlocked molecules solely made from peptides. Hendrik V. Schröder, et al. Nat Chem. ;13(9):850-857. PMC8446321, F1
Pathway figure: Strategy for a dynamic covalent self-assembly synthesis of MIPs
